Organism: Escherichia coli O8 (strain IAI1)

Member: N-acetylmuramic acid 6-phosphate etherase, gene murQ (ECIAI1_2485), UniProt B7M6T7, EC 4.2.1.126
  N-acetyl-D-muramate 6-phosphate + H2O = N-acetyl-D-glucosamine 6-phosphate + (R)-lactate [RHEA:26410]
  Function: Specifically catalyzes the cleavage of the D-lactyl ether substituent of MurNAc 6-phosphate, producing GlcNAc 6-phosphate and D-lactate. Together with AnmK, is also required for the utilization of anhydro-N-acetylmuramic acid (anhMurNAc) either imported from the medium or derived from its own cell wall murein, and thus plays a role in cell wall recycling.
  Evidence for the pathway: by sequence model
Regulator: HTH-type transcriptional regulator MurR, gene murR (ECIAI1_2484), UniProt B7M6T6
  Function: Represses the expression of the murPQ operon involved in the uptake and degradation of N-acetylmuramic acid (MurNAc). Binds to two adjacent inverted repeats within the operator region. MurNAc 6-phosphate, the substrate of MurQ, is the specific inducer that weakens binding of MurR to the operator.

Pathway: N-acetylmuramate degradation (amino-sugar metabolism) in Escherichia coli O8 (strain IAI1).
